Organism: Escherichia coli O17:K52:H18 (strain UMN026 / ExPEC)

Member: S-adenosylmethionine:tRNA ribosyltransferase-isomerase, gene queA (ECUMN_0443), UniProt B7N8V7, EC 2.4.99.17
  7-aminomethyl-7-carbaguanosine(34) in tRNA + S-adenosyl-L-methionine = epoxyqueuosine(34) in tRNA + adenine + L-methionine + 2 H(+) [RHEA:32155]
  Location: Cytoplasm
  Evidence for the pathway: by sequence model
Member: NADPH-dependent 7-cyano-7-deazaguanine reductase, gene queF (ECUMN_3123), UniProt B7N728, EC 1.7.1.13
  7-aminomethyl-7-carbaguanine + 2 NADP(+) = 7-cyano-7-carbaguanine + 2 NADPH + 3 H(+) [RHEA:13409]
  Location: Cytoplasm
  Function: Catalyzes the NADPH-dependent reduction of 7-cyano-7-deazaguanine (preQ0) to 7-aminomethyl-7-deazaguanine (preQ1).
  Evidence for the pathway: by sequence model
Member: Queuine tRNA-ribosyltransferase, gene tgt (ECUMN_0444), UniProt B7N8V8, EC 2.4.2.29
  7-aminomethyl-7-carbaguanine + guanosine(34) in tRNA = 7-aminomethyl-7-carbaguanosine(34) in tRNA + guanine [RHEA:24104]
  Cofactors: Zn(2+)
  Function: Catalyzes the base-exchange of a guanine (G) residue with the queuine precursor 7-aminomethyl-7-deazaguanine (PreQ1) at position 34 (anticodon wobble position) in tRNAs with GU(N) anticodons (tRNA-Asp, -Asn, -His and -Tyr). Catalysis occurs through a double-displacement mechanism. The nucleophile active site attacks the C1' of nucleotide 34 to detach the guanine base from the RNA, forming a covalent enzyme-RNA intermediate. The proton acceptor active site deprotonates the incoming PreQ1, allowing a nucleophilic attack on the C1' of the ribose to form the product. After dissociation, two additional enzymatic reactions on the tRNA convert PreQ1 to queuine (Q), resulting in the hypermodified nucleoside queuosine (7-(((4,5-cis-dihydroxy-2-cyclopenten-1-yl)amino)methyl)-7-deazaguanosine).
  Evidence for the pathway: by sequence model

Pathway: tRNA-queuosine biosynthesis (trna modification) in Escherichia coli O17:K52:H18 (strain UMN026 / ExPEC).
